Activation, AhR leads to Up Regulation, CD36
Key event relationship 495, AOP-Wiki
Upstream event: Activation, AhR
Downstream event: Up Regulation, CD36

Part of:
- AhR activation leading to hepatic steatosis (AOP 57)